Calm1-Ryr1 complex
Organism: Rattus norvegicus
Source: CORUM 5.0

Subunits:
1. Calm1
2. Ryr1